Type: complex
Organism: Homo sapiens

Curated causal relations that act on it:
- SUCLG1 (Succinate--CoA ligase [ADP/GDP-forming] subunit alpha, mitochondrial) is a component of [this complex].
  Evidence (PMID 32627745; Homo sapiens): Succinyl-CoA synthetase (SCS) catalyzes the only substrate-level phosphorylation in the tricarboxylic acid cycle. In mammals, SCS is a mitochondrial enzyme and is an α,β-heterodimer with different isoforms: ATP-specific SCS (ATPSCS) and GTP-specific SCS (GTPSCS).
- SUCLG2 (Succinate--CoA ligase [GDP-forming] subunit beta, mitochondrial) is a component of [this complex].
  Evidence (PMID 32627745; Homo sapiens): Succinyl-CoA synthetase (SCS) catalyzes the only substrate-level phosphorylation in the tricarboxylic acid cycle. In mammals, SCS is a mitochondrial enzyme and is an α,β-heterodimer with different isoforms: ATP-specific SCS (ATPSCS) and GTP-specific SCS (GTPSCS).

Regulated entity: Succinyl-CoA GTP variant
Identifier: SIGNOR-C399
Members: SUCLG1, SUCLG2